MNXR148303: R03697

Reaction: formaldehyde (MNXM1364673) + morphine (MNXM169484) + Oxidized flavoprotein (MNXM729105) + H2O (WATER) = Reduced flavoprotein (MNXM728241) + codeine (MNXM729654) + O2 (MNXM735438)
Not balanced or not checked.
Compounds:
- formaldehyde (MNXM1364673; chebi:16842), CH2O, charge 0, SMILES [H]C([H])=O
- morphine (MNXM169484; chebi:58097), C17H20NO3, charge 1, SMILES C[NH+]1CC[C@]23C4=C5C=CC(O)=C4O[C@H]2[C@@H](O)C=C[C@H]3[C@H]1C5
- Oxidized flavoprotein (MNXM729105; seedM:cpd12264)
- H2O (WATER; mnx:WATER), H2O, charge 0, SMILES [H]O[H]
- Reduced flavoprotein (MNXM728241; seedM:cpd12238)
- codeine (MNXM729654; chebi:57871), C18H22NO3, charge 1, SMILES COC1=CC=C2C[C@@H]3[C@@H]4C=C[C@H](O)[C@@H]5OC1=C2[C@]45CC[NH+]3C
- O2 (MNXM735438; chebi:15379), O2, charge 0, SMILES O=O
EC numbers: 1.14.14.1 (unspecific monooxygenase)

The same reaction in each source database:
- ModelSEED rxn11992 (R03697): H2O + Formaldehyde + Morphine + Oxidized flavoprotein = O2 + Codeine + Reduced flavoprotein
